Cytosine
Homo sapiens, Comparative Toxicogenomics Database, MeSH D003596

Effects on cell and tissue processes:
- [Ribavirin affects cytosine metabolic process] which results in increased abundance of Cytosine, in Lung, Cell Line, Tumor (PMID 36529159)
- [sodium arsenite affects cytosine metabolic process] which results in increased abundance of Cytosine, in Hep G2 Cells (PMID 38734222)
- [Zoledronic Acid affects regulation of cellular metabolic process] which results in decreased abundance of Cytosine, in Kidney Tubules, Proximal, Epithelial Cells, Cell Line (PMID 28871336)
